MIBiG BGC0001712: ochrindole A

Organism: Aspergillus steynii IBT 23096 (NCBI taxon 1392250)
Biosynthetic class: other
Locus: MSFO01000007.1, positions 2783445-2824507
Annotation: completeness unknown, quality questionable.

Compounds
- ochrindole A: C29H28N2O3, 452.2100 Da; SMILES COC1=C(O)C(C2=CNC3=CC=CC=C23)=C(OC)C(CC=C(C)C)=C1C1=CNC2=C1C=CC=C2; bioactivity: antibacterial, insecticidal; database ids npatlas:NPA01610

Genes, in cluster order
- P170DRAFT_439891 (PLB46269.1; 314 aa, + strand): NAD(P)-binding protein. predicted role: biosynthetic, additional; domain order PKS_KR
- P170DRAFT_458355 (PLB46270.1; 304 aa, - strand): UMTA methyltransferase family protein
- P170DRAFT_512806 (PLB46271.1; 127 aa, - strand): hypothetical protein
- P170DRAFT_365471 (PLB46272.1; 517 aa, - strand): hypothetical protein
- P170DRAFT_439893 (PLB46273.1; 428 aa, - strand): putative fructosyl amino acid oxidase. predicted role: biosynthetic, additional; domains DAO
- P170DRAFT_365306 (PLB46274.1; 505 aa, - strand): putative allantoate permease. predicted role: transport
- P170DRAFT_390852 (PLB46275.1; 1317 aa, + strand): putative 5-oxoprolinase
- P170DRAFT_365047 (PLB46276.1; 954 aa, - strand): acetyl-CoA synthetase-like protein. predicted role: biosynthetic; domain order AMP-binding - PP-binding - Thioesterase
- P170DRAFT_415228 (PLB46277.1; 435 aa, + strand): aromatic prenyltransferase. predicted role: biosynthetic; domains dmat
- P170DRAFT_429405 (PLB46278.1; 317 aa, + strand): NAD(P)-binding protein
- P170DRAFT_479193 (PLB46279.1; 436 aa, + strand): PLP-dependent transferase. predicted role: biosynthetic, additional; domain order Aminotran_1_2
- P170DRAFT_365428 (PLB46280.1; 261 aa, - strand): S-adenosyl-L-methionine-dependent methyltransferase
- P170DRAFT_439896 (PLB46281.1; 563 aa, + strand): Phosphoglucomutase, first 3 domain-containing protein
- P170DRAFT_479196 (PLB46282.1; 241 aa, + strand): hypothetical protein
- P170DRAFT_479197 (PLB46283.1; 334 aa, + strand): hypothetical protein
- P170DRAFT_390865 (PLB46284.1; 585 aa, + strand): cytochrome P450. predicted role: biosynthetic, additional; domains p450
- P170DRAFT_479199 (PLB46285.1; 519 aa, + strand): cytochrome P450. predicted role: biosynthetic, additional; domains p450

References: PMID 29317534, doi:10.3390/molecules27196759